EC 2.1.1.161: dimethylglycine N-methyltransferase (BRENDA)
Reaction: S-adenosyl-L-methionine + N,N-dimethylglycine = S-adenosyl-L-homocysteine + betaine
Class: Transferases > Transferring one-carbon groups > Methyltransferases
BRENDA pathways: glycine betaine biosynthesis
KEGG pathways: Glycine, serine and threonine metabolism
MetaCyc pathways: glycine betaine biosynthesis IV (from glycine); glycine betaine biosynthesis V (from glycine)

Waditee, R.; Tanaka, Y.; Aoki, K.; Hibino, T.; Jikuya, H.; Takano, J.; Takabe, T. Isolation and functional characterization of N-methyltransferases that catalyze betaine synthesis from glycine in a halotolerant photosynthetic organism Aphanothece halophytica (2003), J. Biol. Chem., 278, 4932-4942.
Organisms: Aphanothece halophytica
Natural substrates and products: S-adenosyl-L-methionine + N,N-dimethylglycine -> S-adenosyl-L-homocysteine + N,N,N-trimethylglycine (synthesis of the compatible solute betaine de novo through the methylation of glycine, sarcosine and dimethylglycine with the methyl group from S-adenosylmethionine)
Substrates and products: S-adenosyl-L-methionine + N,N-dimethylglycine -> S-adenosyl-L-homocysteine + N,N,N-trimethylglycine
Inhibitors (-): alanine (slight inhibition); cysteine (slight inhibition); isovaleric acid (slight inhibition); KCl; methionine (slight inhibition); no inhibition with betaine; n-butyric acid; N-methylglycine (slight inhibition); NaCl; phenylalanine (slight inhibition); propionic acid (slight inhibition); S-adenosyl-L-homocysteine; t-butyrylacetic acid
KM: 0.18 mM for S-adenosyl-L-methionine (pH 8.8, 37°C); 0.5 mM for N,N-dimethylglycine (pH 8.8, 37°C)
Variants: M172R (almost inactive); P171Q (strongly increased Km for dimethylglycine, slight increase in the Km for S-adenosyl-L-methionine); P171Q/M172R (almost inactive)
Subunits: monomer (1 * 31000, SDS-PAGE, 1 * 29000, gel filtration)
Molecular weight: 29000 Da (gel filtration); 31000 Da (1 * 31000, SDS-PAGE, 1 * 29000, gel filtration); 31210 Da (calculated from the deduced amino acid sequence)
pH optimum: 9
pH range: 7-11 (very low activity below pH 7)
Cloning: expressed in Escherichia coli BL21(DE3)

Lu, W.D.; Chi, Z.M.; Su, C.D. Identification of glycine betaine as compatible solute in Synechococcus sp. WH8102 and characterization of its N-methyltransferase genes involved in betaine synthesis (2006), Arch. Microbiol., 186, 495-506.
Organisms: Parasynechococcus marenigrum WH 8102
Protein: bsmB (Q7U4Z9)
Natural substrates and products: S-adenosyl-L-methionine + N,N-dimethylglycine -> S-adenosyl-L-homocysteine + N,N,N-trimethylglycine (synthesis of the compatible solute betaine de novo through the methylation of glycine, sarcosine and dimethylglycine with the methyl group from S-adenosylmethionine)
Substrates and products: several other amino acids tested as substrates and non of them serves as methyl group acceptor; S-adenosyl-L-methionine + N,N-dimethylglycine -> S-adenosyl-L-homocysteine + N,N,N-trimethylglycine
KM: 0.41 mM for S-adenosyl-L-methionine (pH 8.2, 37°C); 2.11 mM for N,N-dimethylglycine (pH 8.2, 37°C)
Subunits: monomer (1 * 36000, SDS-PAGE, 1 * 32000, calculated from the deduced amino acid sequence, 1 * 34000, gel fltration)
Molecular weight: 32000 Da (1 * 36000, SDS-PAGE, 1 * 32000, calculated from the deduced amino acid sequence, 1 * 34000, gel fltration); 34000 Da (gel filtration); 36000 Da (1 * 36000, SDS-PAGE, 1 * 32000, calculated from the deduced amino acid sequence, 1 * 34000, gel fltration)
pH optimum: 8.5 (with N,N-dimethylglycin as substrate)
pH range: 7-10
Cloning: expressed as soluble His-tag fusion protein in Escherichia coli BL21(DE3)pLysS
Purification: recombinant protein using His-tag